GPR68 (G protein-coupled receptor 68)
Signalling relations curated in SPIKE. Organism: Homo sapiens.

- Member of: Rhodopsin-delta (family)